Enzyme: Transferred to 1.14.14.18
EC 1.14.99.3
Class: Oxidoreductases > Acting on paired donors, with incorporation or reduction of molecular oxygen > Miscellaneous

## Comment
- Transferred entry: heme oxygenase (biliverdin-producing). Now EC 1.14.14.18, heme oxygenase (biliverdin-producing)

## History
- EC 1.14.99.3 created 1972, modified 2006, deleted 2015
